MNXR163099: Metabolism (Formation/Degradation) of TrpThrtyr

Reaction: L-threonine (MNXM142) + L-tryptophan (MNXM741553) + L-tyrosine (MNXM76) = Tryptophanyl-Threonyl-Tyrosine (MNXM744951) + 2 H2O (WATER)
Mass and charge balanced.
Compounds:
- L-threonine (MNXM142; chebi:57926), C4H9NO3, charge 0, SMILES C[C@@H](O)[C@H]([NH3+])C(=O)[O-]
- L-tryptophan (MNXM741553; chebi:57912), C11H12N2O2, charge 0, SMILES [NH3+][C@@H](CC1=CNC2=C1C=CC=C2)C(=O)[O-]
- L-tyrosine (MNXM76; chebi:58315), C9H11NO3, charge 0, SMILES [NH3+][C@@H](CC1=CC=C(O)C=C1)C(=O)[O-]
- Tryptophanyl-Threonyl-Tyrosine (MNXM744951; biggM:trpthrtyr), C24H28N4O6, charge 0, SMILES C[C@@H](O)[C@H](NC(=O)[C@H](N)CC1=CNC2=C1C=CC=C2)C(=O)N[C@H](CC1=CC=C(O)C=C1)C(=O)O
- H2O (WATER; mnx:WATER), H2O, charge 0, SMILES [H]O[H]

The same reaction in each source database:
- BiGG TRPTHRTYRr (Metabolism (Formation/Degradation) of TrpThrtyr): L-Threonine + L-Tryptophan + L-Tyrosine = 2 H2O H2O + Tryptophanyl-Threonyl-Tyrosine
